MNXR129548: omega-amidase

Reaction: glutarate + methanol = Methyl glutarate + H2O
Not balanced or not checked.
Compounds:
- glutarate (MNXM1021; chebi:30921), C5H6O4, charge -2, SMILES O=C([O-])CCCC(=O)[O-]
- methanol (MNXM729799; chebi:17790), CH4O, charge 0, SMILES [H]OC([H])([H])[H]
- Methyl glutarate (MNXM738883; sabiorkM:25104), C7H12O4, charge 0, SMILES COC(=O)CCCC(=O)OC
- H2O (WATER; mnx:WATER), H2O, charge 0, SMILES [H]O[H]
EC numbers: 3.5.1.3 (omega-amidase)

The same reaction in each source database:
- SABIO-RK 10240: H2O + Methyl glutarate = Methanol + Glutarate
